DFM1 (SGD:S000002819)
Organism: Saccharomyces cerevisiae S288C
Type: Gene Ontology causal activity model

Annotated activities:
- DFM1 acts in endoplasmic reticulum unfolded protein response [genetic interaction, mutant phenotype: PMID 17083136]
- DFM1 acts in ERAD pathway [mutant phenotype: PMID 20579315]
Other statements:
- DFM1 (located in endoplasmic reticulum) [direct assay: PMID 15093775]
- DFM1 (located in endoplasmic reticulum) [high throughput direct assay: PMID 14562095]
- DFM1 (located in endoplasmic reticulum) [high throughput direct assay: PMID 26928762]